CLIC6 (Homo sapiens): relations recorded in Comparative Toxicogenomics Database
Pathway Commons computed the links between genes from records about chemicals. Many just mean that two genes share a chemical or a treatment in the cited papers.

CLIC6 has its expression controlled by NOG [PMID 27188386].
CLIC6 is affected by 17beta-estradiol [PMID 16474171]; 2-palmitoylglycerol [PMID 37199045]; 5-aza-2'-deoxycytidine [PMID 21095227, 23300844]; CGP 52608 [PMID 28238834]; N(alpha)-methyl-L-tryptophan [PMID 31054353]; S-(1,2-dichlorovinyl)-L-cysteine [PMID 35811015]; aflatoxin B1 [PMID 27153756]; benzo[a]pyrene [PMID 27901495]; bisphenol A [PMID 16474171, 30816183, 34585602, 37392660]; bisphenol F [PMID 31601247]; cadmium atom [PMID 35301059]; cisplatin [PMID 23300844]; dorsomorphin [PMID 27188386]; entinostat [PMID 26272509, 27188386]; fonofos [PMID 22847954]; genistein [PMID 16474171]; lipopolysaccharide [PMID 35811015]; methylmercury chloride [PMID 23179753, 26272509, 27188386]; panobinostat [PMID 26272509, 27188386]; parathion [PMID 22847954]; permethrin [PMID 37047231]; phenylmercury acetate [PMID 26272509, 27188386]; polychlorobiphenyl [PMID 16474171]; terbufos [PMID 22847954]; trichostatin A [PMID 24935251, 26272509, 27188386].
CLIC6 is affected by valproic acid [PMID 21427059, 23179753, 24383497, 24935251, 25979313, 26272509 and 3 more].
CLIC6 is in a complex with RORA.